emamectin benzoate
Danio rerio, Comparative Toxicogenomics Database, MeSH C108024

Emamectin benzoate results in increased expression of mRNA:
- gata4, myl7, nkx2-5, tbx5a (PMID 35196543)

Emamectin benzoate results in decreased activity of protein:
- cat, sod1 (PMID 35196543)

Effects on cell and tissue processes:
- emamectin benzoate results in increased negative regulation of heart rate, in Embryo, Nonmammalian, Heart (PMID 35196543)
- emamectin benzoate results in increased positive regulation of apoptotic process, in Embryo, Nonmammalian, Yolk Sac (PMID 35196543)
- emamectin benzoate results in increased positive regulation of apoptotic process, in Embryo, Nonmammalian, Heart (PMID 35196543)
- emamectin benzoate results in increased positive regulation of lipid catabolic process, in Embryo, Nonmammalian (PMID 35196543)
- emamectin benzoate results in increased positive regulation of reactive oxygen species biosynthetic process, in Embryo, Nonmammalian (PMID 35196543)
